Pathway figure: Tumor Microenvironment in Hepatocellular Carcinoma: Current Status and Therapeutic Targets
Paper: The Tumor Microenvironment in Hepatocellular Carcinoma: Current Status and Therapeutic Targets. Ju Dong Yang, et al. Semin Cancer Biol. ;21(1):35-43. PMC3050428, F2
Candidate Mus musculus genes, from OCR of the figure and alias matching: Smad3, Myc, Cdh1

Caption: TGF-β normally suppresses cell proliferation and induces cell apoptosis through the activation of the pSmad3C mediated p21 WAF1pathway and down regulation of anti-apoptotic proteins. HBx proteins and HCV impair pSmad3C/p21 WAF1 tumor suppressive pathways and activate JNK/pSmad3L oncogenic pathways, which in turn activate c-myc and related oncogenic pathways. This also leads to increased angiogenesis via VEGF, vascular invasion through the activation of β1 integrin, and promotion of EMT.
